MNXR151393: UDP-L-arabinose 4-epimerase

Reaction: UDP-alpha-D-xylose = UDP-L-arabinose
Not balanced or not checked.
EC numbers: 5.1.3.5 (UDP-arabinose 4-epimerase)

The same reaction in each source database:
- BiGG UA4E (UDP-L-arabinose 4-epimerase): UDP-L-arabinose = UDP-D-xylose
